SUZ12/EZH2/YY1
Type: complex
Organism: Homo sapiens
Identifier: SIGNOR-C102
Members: YY1, SUZ12/EZH2

Curated causal relations that act on it:
- SUZ12/EZH2 (complex: SUZ12, EZH2) is a component of SUZ12/EZH2/YY1 (complex).
  Evidence (PMID 20887952; Mus musculus, C2C12 cell, satellite cell): TNF-activated p38a kinase promotes the interaction between YY1 and PRC2, via threonine 372 phosphorylation of EZH2, the enzy- matic subunit of the complex, leading to the for- mation of repressive chromatin on Pax7 promoter.
- YY1 (Transcriptional repressor protein YY1) is a component of SUZ12/EZH2/YY1 (complex).
  Evidence (PMID 20887952; Mus musculus): TNF-activated p38a kinase promotes the interaction between YY1 and PRC2, via threonine 372 phosphorylation of EZH2, the enzy- matic subunit of the complex, leading to the for- mation of repressive chromatin on Pax7 promoter.